Relations of Homo sapiens DACT3 in Comparative Toxicogenomics Database, through Pathway Commons

DACT3 is affected by 2-methylcholine [PMID 21179406]; 5-aza-2'-deoxycytidine [PMID 18538736]; FR900359 [PMID 37730182]; Licochalcone B [PMID 33647349]; N(alpha)-methyl-L-tryptophan [PMID 31054353]; Resveratrol [PMID 23557933]; S-(1,2-dichlorovinyl)-L-cysteine [PMID 35811015]; aflatoxin B1 [PMID 30157460]; aldehyde [PMID 25014914]; all-trans-retinoic acid [PMID 21934132, 23724009]; aristolochic acid A [PMID 33212167]; benzo[a]pyrene [PMID 27901495]; birabresib [PMID 35486664]; butanal [PMID 26079696]; calcitriol [PMID 26485663]; cisplatin [PMID 27392435]; copper(II) sulfate [PMID 19549813]; dexamethasone [PMID 25047013]; doxorubicin [PMID 29803840]; hydrogen peroxide [PMID 18951874]; lead(0) [PMID 28903495]; lipopolysaccharide [PMID 35811015]; niclosamide [PMID 36318118]; paracetamol [PMID 29067470]; pentanal [PMID 26079696].
DACT3 is affected by propanal [PMID 26079696]; silicon dioxide [PMID 25895662]; sunitinib [PMID 31533062]; theophylline [PMID 18951874]; thimerosal [PMID 27188386]; trichostatin A [PMID 18538736]; valproic acid [PMID 19101580, 29154799].